Pathway figure: Mechanistic basis for BPA-induced endocrine and chemotherapy resistanceBPA interferes with the efficacy of standard therapeutic regimens in experimental models
Paper: Bisphenol A and breast cancer: Can mechanistic plausibility be reconciled with epidemiological inconsistency?. Ying Liu, et al. iScience. 2026 Apr 17;29(4). PMC13090692, F4
Candidate Homo sapiens genes, from OCR of the figure and alias matching: DST, MAPK1, MAPK3, MAPK11, MAPK12, MAPK13, MAPK14, MAPK8, MAPK9, MAPK10, EPHB2, AKT1, AKT2, AKT3, PIK3CA, PIK3CB, PIK3CD, PIK3CG, PIK3R3, PIK3R4, PIK3R5, PIK3R6, PIK3R1, PIK3R2, GPER1, ESR1, ERAL1, BCL2, PPARGC1A

Caption: Mechanistic basis for BPA-induced endocrine and chemotherapy resistanceBPA interferes with the efficacy of standard therapeutic regimens in experimental models. (Left) Endocrine resistance to tamoxifen is promoted via the MAPK/ERK/ERRγ axis; BPA-induced activation of ERRγ and its coactivators PGC-1αβ bypasses ERα blockade to sustain cell proliferation and upregulate hTERT. (Right) Chemoresistance to agents like doxorubicin and cisplatin is mediated through the GPR30/PI3K/AKT pathway, which upregulates anti-apoptotic proteins Bcl-2 and Bcl-xL. Additionally, BPA has been shown to stabilize microtubules, potentially antagonizing the effects of antimitotic drugs such as vincristine
